RecF protein (recF, PA0003)

Organism: Pseudomonas aeruginosa PAO1
Location: Cytoplasmic
General function: DNA synthesis involved in DNA repair, response to UV, DNA repair
Specific function: single-stranded DNA binding, ATP binding

Gene Ontology
Function: single-stranded DNA binding; ATP binding
Process: DNA synthesis involved in DNA repair; response to UV; DNA repair